Pathway: plant cellulose biosynthesis
Organism: Oryza sativa subsp. indica (Rice)

Class: Glycan metabolism

Member: Probable cellulose synthase A catalytic subunit 1 [UDP-forming], gene CESA1, UniProt A2Y0X2, EC 2.4.1.12
  [(1->4)-beta-D-glucosyl](n) + UDP-alpha-D-glucose = [(1->4)-beta-D-glucosyl](n+1) + UDP + H(+) [RHEA:19929]
  Cofactors: Zn(2+), Mn(2+)
  Location: Cell membrane; Multi-pass membrane protein
Member: Probable cellulose synthase A catalytic subunit 2 [UDP-forming], gene CESA2, UniProt A2XN66, EC 2.4.1.12
  [(1->4)-beta-D-glucosyl](n) + UDP-alpha-D-glucose = [(1->4)-beta-D-glucosyl](n+1) + UDP + H(+) [RHEA:19929]
  Cofactors: Mn(2+), Zn(2+)
  Location: Cell membrane; Multi-pass membrane protein
  Function: Probable catalytic subunit of cellulose synthase terminal complexes ('rosettes'), required for beta-1,4-glucan microfibril crystallization, a major mechanism of the cell wall formation.
Member: Cellulose synthase A catalytic subunit 4 [UDP-forming], gene CESA4, UniProt A2WV32, EC 2.4.1.12
  [(1->4)-beta-D-glucosyl](n) + UDP-alpha-D-glucose = [(1->4)-beta-D-glucosyl](n+1) + UDP + H(+) [RHEA:19929]
  Cofactors: Mn(2+), Zn(2+)
  Location: Cell membrane; Multi-pass membrane protein
Member: Probable cellulose synthase A catalytic subunit 5 [UDP-forming], gene CESA5, UniProt A2XNT2, EC 2.4.1.12
  [(1->4)-beta-D-glucosyl](n) + UDP-alpha-D-glucose = [(1->4)-beta-D-glucosyl](n+1) + UDP + H(+) [RHEA:19929]
  Cofactors: Mn(2+), Zn(2+)
  Location: Cell membrane; Multi-pass membrane protein
  Function: Probable catalytic subunit of cellulose synthase terminal complexes ('rosettes'), required for beta-1,4-glucan microfibril crystallization, a major mechanism of the cell wall formation.
Member: Cellulose synthase A catalytic subunit 9 [UDP-forming], gene CESA9, UniProt A2Z1C8, EC 2.4.1.12
  [(1->4)-beta-D-glucosyl](n) + UDP-alpha-D-glucose = [(1->4)-beta-D-glucosyl](n+1) + UDP + H(+) [RHEA:19929]
  Cofactors: Mn(2+), Zn(2+)
  Location: Cell membrane; Multi-pass membrane protein
  Function: Catalytic subunit of cellulose synthase terminal complexes ('rosettes'), required for beta-1,4-glucan microfibril crystallization, a major mechanism of the cell wall formation (By similarity). Involved in the secondary cell wall formation.
